SSX4 (synovial sarcoma, X breakpoint 4)
Signalling relations curated in SPIKE. Organism: Homo sapiens.

- Interacts with: LHX4 [PMID 17667940]; HIF1A (IP) [PMID 16189514]